Pathway: L-leucine biosynthesis
Organism: Mycobacterium ulcerans (strain Agy99)

Class: Amino-acid biosynthesis

Sub-pathway: L-leucine from 3-methyl-2-oxobutanoate
Step 1 of 4: 2-isopropylmalate synthase, gene leuA (MUL_4300), UniProt A0PVE6, EC 2.3.3.13
  3-methyl-2-oxobutanoate + acetyl-CoA + H2O = (2S)-2-isopropylmalate + CoA + H(+) [RHEA:21524]
  Cofactors: Mg(2+)
  Location: Cytoplasm
  Function: Catalyzes the condensation of the acetyl group of acetyl-CoA with 3-methyl-2-oxobutanoate (2-ketoisovalerate) to form 3-carboxy-3-hydroxy-4-methylpentanoate (2-isopropylmalate).
  Evidence for the pathway: by sequence model
Step 2 of 4: 3-isopropylmalate dehydratase large subunit, gene leuC (MUL_1968), UniProt A0PPZ6, EC 4.2.1.33
  (2R,3S)-3-isopropylmalate = (2S)-2-isopropylmalate [RHEA:32287]
  Cofactors: [4Fe-4S] cluster
  Function: Catalyzes the isomerization between 2-isopropylmalate and 3-isopropylmalate, via the formation of 2-isopropylmaleate.
  Evidence for the pathway: by sequence model
Step 2 of 4: 3-isopropylmalate dehydratase small subunit, gene leuD (MUL_1969), UniProt A0PPZ7, EC 4.2.1.33
  (2R,3S)-3-isopropylmalate = (2S)-2-isopropylmalate [RHEA:32287]
  Evidence for the pathway: by sequence model
Step 3 of 4: 3-isopropylmalate dehydrogenase, gene leuB (MUL_1953), UniProt A0PPY6, EC 1.1.1.85
  (2R,3S)-3-isopropylmalate + NAD(+) = 4-methyl-2-oxopentanoate + CO2 + NADH [RHEA:32271]
  Cofactors: Mg(2+), Mn(2+)
  Location: Cytoplasm
  Function: Catalyzes the oxidation of 3-carboxy-2-hydroxy-4-methylpentanoate (3-isopropylmalate) to 3-carboxy-4-methyl-2-oxopentanoate. The product decarboxylates to 4-methyl-2 oxopentanoate.
  Evidence for the pathway: by sequence model
